PSD4 (pleckstrin and Sec7 domain containing 4)
Signalling relations curated in SPIKE. Organism: Homo sapiens.

Member of: GEFs (family)